Pathway figure: The breast cancer pathway
Paper: Identification of breast cancer risk modules via an integrated strategy. Wan Li, et al. Aging (Albany NY). 2019 Dec 31;11(24):12131-12146. PMC6949069, Figure 6
Candidate Homo sapiens genes, from OCR of the figure and alias matching: BRCA2, PTEN, KIT

Caption: The breast cancer pathway. Red nodes are seed genes and yellow are non-seed genes. Modules these genes belong to are marked beside them.
